EC 4.2.1.118: 3-dehydroshikimate dehydratase (BRENDA)
Reaction: 3-dehydro-shikimate = protocatechuate + H2O
Class: Lyases > Carbon-oxygen lyases > Hydro-lyases
Synonyms: (-)-3-dehydroshikimate dehydratase, 3-dehydroshikimate dehydratase, AroZ, DSD, mDSD, membrane-bound 3-dehydroshikimate dehydratase, Qa-1, QutC
BRENDA pathways: quinate degradation
KEGG pathways: Biosynthesis of secondary metabolites
MetaCyc pathways: petrobactin biosynthesis; quinate degradation I; quinate degradation II; shikimate degradation I; shikimate degradation II

Protein:
- Podospora pauciseta, Aspergillus nidulans, Bacillus thuringiensis, Bacillus thuringiensis 97-27, Neurospora crassa, Klebsiella pneumoniae, Vigna mungo, Gluconacetobacter liquefaciens, Gluconobacter oxydans, Gluconobacter oxydans IFO 3244, Pseudomonas aeruginosa, Corynebacterium glutamicum [Hansen 2009, Lamb 1992, Fox 2008, Rutledge 1984, Draths 1995, Stroeman 1978, Tateoka 1995, Shinagawa 2010, Peek 2017, Eudes 2015]
- A0A379KX44; Pseudomonas putida [Peek 2017]
- asbF (Q81RQ4); Bacillus anthracis [Peek 2017]
- CAB88_09740 (A0A1B1L4G3) (serovar Konkukian 97-27); Bacillus thuringiensis [Harrington 2017]

Natural substrates and products:
- 3-dehydro-shikimate -> protocatechuate + H2O; Bacillus thuringiensis, Pseudomonas aeruginosa, Pseudomonas putida, Bacillus anthracis, Corynebacterium glutamicum [Harrington 2017, Peek 2017, Eudes 2015]
- 3-dehydroshikimate -> protocatechuate + H2O; Gluconobacter oxydans, Gluconacetobacter liquefaciens, Gluconobacter oxydans IFO 3244 [Shinagawa 2010]
- 3-dehydroshikimate -> protocatechuate + H2O (mDSD is specific for 3-dehydroshikimate); Gluconobacter oxydans, Gluconobacter oxydans IFO 3244 [Shinagawa 2010]

Substrates and products:
- enzyme displays to ionizable groups with pKa1 7.9, and pKa2 9.3; Bacillus thuringiensis, Bacillus thuringiensis 97-27 [Fox 2008]
- (-)-3-dehydroshikimate -> 3,4-dihydroxybenzoate + H2O; Bacillus thuringiensis, Bacillus thuringiensis 97-27 [Fox 2008]
- 3-dehydroshikimate -> protocatechuate + H2O; Neurospora crassa [Stroeman 1978]

Cofactors:
- no cofactor requirement; Gluconobacter oxydans [Shinagawa 2010]

Metals and ions:
- a divalent metal ion is absolutely required; Bacillus thuringiensis [Fox 2008]
- Ba2+ (activation); Neurospora crassa [Stroeman 1978]
- Co2+; Bacillus thuringiensis [Fox 2008]
- Co2+ (activation); Neurospora crassa [Stroeman 1978]
- Co2+ (required); Pseudomonas putida [Peek 2017]
- Mg2+ (enzyme bound); Pseudomonas aeruginosa [Peek 2017]
- Mg2+ (presence of Mg2+ restores activity after incubation with EDTA); Bacillus thuringiensis [Fox 2008]
- Mg2+ (stabilization); Vigna mungo [Tateoka 1995]
- Mg2+ (up to 35fold activation. Presence at 25 mM protects from thermal inactivation); Neurospora crassa [Stroeman 1978]
- Mn2+; Bacillus thuringiensis [Fox 2008]
- Mn2+ (activation); Neurospora crassa [Stroeman 1978]
- Mo2+ (activation); Neurospora crassa [Stroeman 1978]

Inhibitors (-):
- EDTA (1 mM, complete loss of activity. More than 95% of activity can be restored in presence of Mg2+); Bacillus thuringiensis [Fox 2008]
- EDTA (presence of Mg2+ reactivates); Neurospora crassa [Stroeman 1978]
- EDTA (weak); Vigna mungo [Tateoka 1995]
- K+ (weak); Neurospora crassa [Stroeman 1978]
- KCl (decreases mDSD enzyme activity during purification/solubilization by detergents n-dodecyl-beta-D-maltoside and n-octyl-beta-D-glucoside); Gluconobacter oxydans [Shinagawa 2010]
- Na+ (weak); Neurospora crassa [Stroeman 1978]
- NH4+ (weak); Neurospora crassa [Stroeman 1978]

KM:
- 0.00059 mM for 3-dehydroshikimate (pH 7.5, 37°C); Neurospora crassa [Stroeman 1978]
- 0.125 mM for (-)-3-dehydroshikimate (37°C); Bacillus thuringiensis [Fox 2008]
- 0.134 mM for 3-dehydro-shikimate (pH 7.5, temperature not specified in the publication, recombinant mutant H168A); Pseudomonas putida [Peek 2017]
- 0.205 mM for 3-dehydro-shikimate (pH 7.5, temperature not specified in the publication, recombinant isolated N-terminal domain of the enzyme); Pseudomonas putida [Peek 2017]
- 0.331 mM for 3-dehydro-shikimate (pH 7.5, temperature not specified in the publication, recombinant wild-type enzyme); Pseudomonas putida [Peek 2017]
- 0.429 mM for 3-dehydro-shikimate (pH 7.5, temperature not specified in the publication, recombinant mutant E356A); Pseudomonas putida [Peek 2017]
- 0.5 mM for 3-dehydroshikimate (pH 6.5, 25°C); Gluconobacter oxydans [Shinagawa 2010]
- 2.745 mM for 3-dehydro-shikimate (pH 7.5, temperature not specified in the publication, recombinant mutant S206A); Pseudomonas putida [Peek 2017]
- 5.311 mM for 3-dehydro-shikimate (pH 7.5, temperature not specified in the publication, recombinant mutant R207A); Pseudomonas putida [Peek 2017]

kcat:
- 138.2 s-1 for 3-dehydro-shikimate (pH 7.5, temperature not specified in the publication, recombinant mutant E356A); Pseudomonas putida [Peek 2017]
- 148.1 s-1 for 3-dehydro-shikimate (pH 7.5, temperature not specified in the publication, recombinant mutant S206A); Pseudomonas putida [Peek 2017]
- 163.6 s-1 for 3-dehydro-shikimate (pH 7.5, temperature not specified in the publication, recombinant wild-type enzyme); Pseudomonas putida [Peek 2017]
- 3.8 s-1 for (-)-3-dehydroshikimate (37°C); Bacillus thuringiensis [Fox 2008]
- 61.2 s-1 for 3-dehydro-shikimate (pH 7.5, temperature not specified in the publication, recombinant isolated N-terminal domain of the enzyme); Pseudomonas putida [Peek 2017]
- 7.7 s-1 for 3-dehydro-shikimate (pH 7.5, temperature not specified in the publication, recombinant mutant H168A); Pseudomonas putida [Peek 2017]
- 99.1 s-1 for 3-dehydro-shikimate (pH 7.5, temperature not specified in the publication, recombinant mutant R207A); Pseudomonas putida [Peek 2017]

kcat/KM:
- 18.7 mM-1 s-1 for 3-dehydro-shikimate (pH 7.5, temperature not specified in the publication, recombinant mutant R207A); Pseudomonas putida [Peek 2017]
- 298.5 mM-1 s-1 for 3-dehydro-shikimate (pH 7.5, temperature not specified in the publication, recombinant isolated N-terminal domain of the enzyme); Pseudomonas putida [Peek 2017]
- 322.2 mM-1 s-1 for 3-dehydro-shikimate (pH 7.5, temperature not specified in the publication, recombinant mutant E356A); Pseudomonas putida [Peek 2017]
- 494.3 mM-1 s-1 for 3-dehydro-shikimate (pH 7.5, temperature not specified in the publication, recombinant wild-type enzyme); Pseudomonas putida [Peek 2017]
- 53.9 mM-1 s-1 for 3-dehydro-shikimate (pH 7.5, temperature not specified in the publication, recombinant mutant S206A); Pseudomonas putida [Peek 2017]
- 57.5 mM-1 s-1 for 3-dehydro-shikimate (pH 7.5, temperature not specified in the publication, recombinant mutant H168A); Pseudomonas putida [Peek 2017]

Specific activity:
- 257 µmol/min/mg (pH 7.5, 37°C); Neurospora crassa [Stroeman 1978]

Function:
- enzyme structure-function analysis, overview; Pseudomonas aeruginosa [Peek 2017]
- superimposition of the active sites of the Pseudomonas putida QuiC1 N-terminal domain and Bacillus anthracis AsbF in complex with protocatechuate. AsbF residues occupying the same position as QuiC1 Arg207 and Arg210 are not observed. Enzyme structure-function analysis, overview; Pseudomonas putida, Bacillus anthracis [Peek 2017]
- evolution (the QuiC1 protein is not related by sequence with previously identified DSDs from the Gram-negative genus, Acinetobacter, but instead shows limited sequence identity in its N-terminal half with fungal DSDs); Pseudomonas aeruginosa, Pseudomonas putida [Peek 2017]
- metabolism (lignin biosynthetic pathway and heterologous expression of bacterial 3-dehydroshikimate dehydratase); Corynebacterium glutamicum [Eudes 2015]
- physiological function (3-dehydroshikimate dehydratase is the first enzyme known to catalyze the aromatization of dehydroshikimate to protocatechuate); Gluconobacter oxydans, Gluconacetobacter liquefaciens [Shinagawa 2010]
- physiological function (constitutve overexpression leads to impaired growth in minimal medium which can be alleviated by the addition of aromatic amino acids to the medium. Overexpression of the qutC gene in mutant strains lacking protocatechuic acid oxygenase leads to the build up of protocatechuic acid in the medium. The metabolites 3-dehydroquinate and dehydroshikimate leak from the pentafunctional AROM protein at a rate comparable with the extent of flux catalysed by the AROM protein. The AROM protein has a low level channelling function probably as a result of the close juxtaposition of five active sites and this channelling function is only physiologically significant under non-optimal conditions of nutrient supply and oxygenation, when the organism is in situ in its natural environment); Aspergillus nidulans [Lamb 1992]
- physiological function (enzyme Qui1 is important for growth on either quinate or shikimate); Pseudomonas aeruginosa, Pseudomonas putida [Peek 2017]
- physiological function (the enzyme converts 3-dehydroshikimate, an intermediate of the shikimate pathway, into protocatechuate); Corynebacterium glutamicum [Eudes 2015]

Localisation:
- membrane (membrane-bound isoform mDSD); Gluconobacter oxydans, Gluconacetobacter liquefaciens [Shinagawa 2010]
- membrane (membrane-bound isoform mDSD, the isozyme is stable in contrast to the cytosolic isoform, sDSD); Gluconobacter oxydans [Shinagawa 2010]

Source tissue:
- cell culture (cultured in presence of shikimate); Vigna mungo [Tateoka 1995]

Variants:
- gene asbF is unstable at 37°C, structure-based design to identify stabilizing mutations and creation a combinatorial library based upon predicted mutations at specific locations on the enzyme surface. A diversified asbF library (with about 2000 variants) is expressed in Escherichia coli harboring a GFP reporter system linked to the product of AsbF activity (3,4-dihydroxybenzoate, DHB); Bacillus thuringiensis [Harrington 2017]
- quiC1 transposon quiC1 gene knockout in strain PAO1, recombinant plasmid-based expression of gene quiC1 from Pseudomonas putida QuiC1 in the Pseudomonas aeruginosa quiC1 knockout strain; Pseudomonas aeruginosa [Peek 2017]
- the isolated N-terminal domain shows about 1/3 of the wild-type enzyme activity; Pseudomonas putida [Peek 2017]
- E356A (site-directed mutagenesis, the mutant shows slightly reduced activity compared to the wild-type enzyme); Pseudomonas putida [Peek 2017]
- H168A (site-directed mutagenesis, the mutant shows highly reduced activity compared to the wild-type enzyme); Pseudomonas putida [Peek 2017]
- R207A (site-directed mutagenesis, the mutant shows moderately reduced activity compared to the wild-type enzyme); Pseudomonas putida [Peek 2017]
- R210A (site-directed mutagenesis, inactive mutant); Pseudomonas putida [Peek 2017]
- S206A (site-directed mutagenesis, the mutant shows slightly reduced activity compared to the wild-type enzyme); Pseudomonas putida [Peek 2017]
- T61N/H135Y/H257P (random mutagenesis, triple AsbF mutant Mut1, half-life of Mut1 at 37°C is over 10fold higher compared to wild-type AsbF. The second-order rate constants for both wild-type AsbF and Mut1 are approximately equal, thus demonstrating protein thermostability does not come at the expense of enzyme thermophilicity); Bacillus thuringiensis [Harrington 2017]

Subunits:
- three-dimensional structure comparisons, superimposition of the QuiC1 N-terminal (DSD) domain with Bacillus anthracis AsbF and structure comparisons with Pseudomonas fluorescens 4-hydroxyphenylpyruvate dioxygenase (HPPD), overview; Pseudomonas putida [Peek 2017]
- three-dimensional structure comparisons, superimposition of the QuiC1 N-terminal (DSD) domain with Bacillus anthracis AsbF, and structure comparisons with Pseudomonas fluorescens 4-hydroxyphenylpyruvate dioxygenase (HPPD), overview; Pseudomonas aeruginosa, Bacillus anthracis [Peek 2017]
- x * 40367, calculated; Neurospora crassa [Rutledge 1984]
- x * 70000, SDS-PAGE; Corynebacterium glutamicum [Eudes 2015]
- monomer (1 * 76000, mSDS, SDS-PAGE); Gluconobacter oxydans [Shinagawa 2010]

Molecular weight:
- 36500 Da (gel filtration); Neurospora crassa [Stroeman 1978]
- 37000 Da (SDS-PAGE); Neurospora crassa [Stroeman 1978]
- 40367 Da (x * 40367, calculated); Neurospora crassa [Rutledge 1984]
- 76000 Da (mDSD, gel filtration); Gluconobacter oxydans [Shinagawa 2010]

pH optimum:
- 6-8; Gluconobacter oxydans [Shinagawa 2010]
- 6.5 (assay at); Gluconobacter oxydans, Gluconacetobacter liquefaciens [Shinagawa 2010]
- 7.4; Vigna mungo [Tateoka 1995]
- 7.5 (assay at); Pseudomonas putida [Peek 2017]
- 8.4-8.8; Bacillus thuringiensis [Fox 2008]

pH range:
- 7.4 (less than 15% residual activity); Bacillus thuringiensis [Fox 2008]

Temperature optimum:
- 25 °C (assay at); Gluconobacter oxydans, Gluconacetobacter liquefaciens [Shinagawa 2010]

pI:
- 4.8 (minor component, and 5.0, minor component); Neurospora crassa [Stroeman 1978]
- 5 (major component, and 4.8, minor component); Neurospora crassa [Stroeman 1978]

Thermal stability:
- enzyme is sensitive to thermal denaturation; Vigna mungo [Tateoka 1995]
- 37 °C (recombinant wild-type enzyme AsbF, t1/2 is 169 min); Bacillus thuringiensis [Harrington 2017]
- 46 °C (half-life 10 min); Bacillus thuringiensis [Fox 2008]
- 47 °C (half-life below 12 min, presence of 25 mM Mg2+ extends the half-life to 220 min); Neurospora crassa [Stroeman 1978]
- 47 °C (sDSD activity is lost within min, MgCl2 partially stabilizes); Gluconobacter oxydans [Shinagawa 2010]

Stability:
- MgCl2 partially stabilizes the cytosolic isozyme during purification; Gluconobacter oxydans [Shinagawa 2010]
- the membrane-bound isozyme is stable in contrast to the cytosolic isoform; Gluconobacter oxydans [Shinagawa 2010]

Storage:
- -20°C, loss of 50% of activity within 3 days; Neurospora crassa [Stroeman 1978]
- 0-2°C, presence of 25 mM Mg2+, one week, less than 50% loss of activity; Neurospora crassa [Stroeman 1978]

Cloning:
- expression in Escherichia coli; Bacillus thuringiensis, Klebsiella pneumoniae [Fox 2008, Draths 1995]
- gene asbF, sequence comparisons and phylogenetic analysis; Bacillus anthracis [Peek 2017]
- gene qsuB, recombinant expression of the 3-dehydroshikimate dehydratase from Corynebacterium glutamicum in Arabidopsis thaliana transgenic C4H::qsuB lines, the enzyme is targeted to the plastids via plastid-targeting signal peptide (SCHL), reduces lignin content and improves biomass saccharification efficiency, reduction of lignin deposition. Compared to wild-type plants, lines expressing QsuB contain higher amount of protocatechuate, p-coumarate, p-coumaraldehyde and p-coumaryl alcohol, and lower amounts of coniferaldehyde, coniferyl alcohol, sinapaldehyde, and sinapyl alcohol. Metabolite analysis of C4H::qsuB lines, overview. Recombinant expression of YFP-tagged enzyme in plastids of transgenic Arabidopsis thaliana; Corynebacterium glutamicum [Eudes 2015]
- gene quiC1, sequence comparisons and phylogenetic analysis; Pseudomonas aeruginosa [Peek 2017]
- gene quiC1, sequence comparisons and phylogenetic analysis, plasmid-based expression of Pseudomonas putida QuiC1 in the Pseudomonas aeruginosa quiC1 knockout strain, recombinant expression of wild-type and mutant enzymes; Pseudomonas putida [Peek 2017]
- in vivo overexpression of enzyme mutant Mut1 in Escherichia coli results in a about 60fold increase in functional enzyme when compared to the wild-type enzyme under the identical expression conditions, and 80-120% increase in DHB accumulation in the media; Bacillus thuringiensis [Harrington 2017]
- overexpression in Aspergillus nidulans; Aspergillus nidulans [Lamb 1992]

Purification:
- native mDSD from strain IFO 3244 membrane fraction to homogeneity by solubilization with detergents n-dodecyl-beta-D-maltoside and n-octyl-beta-D-glucoside, anion exchange and hydroxyapatite chromatography. The cytosolic isozyme sDSD is purified from the cytosolic fraction after centrifugation at 62000 x g followed by anion echange chromatograohy, ammonium sulfate precipitation, and dialysis, the enzyme activity is lost during dialysis; Gluconobacter oxydans [Shinagawa 2010]
- partial; Vigna mungo [Tateoka 1995]

Renaturation:
- complete loss of activity in presence of EDTA. More than 95% of activity can be restored in presence of Mg2+; Bacillus thuringiensis [Fox 2008]

Application:
- synthesis (introduction of both 3-dehydroshikimate dehydratase and protocatechuic acid decarboxylase into an Escherichia coli construct synthesizing elevated levles of 3-dehydroshikimic acid leads to production of up to 18.5 mM catechol from 56 mM D-glucose on 1 l-scale); Klebsiella pneumoniae [Draths 1995]
- synthesis (production of vanillin by engineered pathway in Schizosaccharomyces pombe or Saccharomyces cerevisiae. Pathway involves incorporation of 3-dehydroshikimate dehydratase, an aromatic carboxylic acid reductase from a bacterium of the Nocardia genus, and an O-ethyltransferase from Homo sapiens. In Saccharomyces cerevisiae, the aromatic carboxylic acid reductase enzyme requires activation by phosphopantetheinylation, achieved by coexpression of a Corynebacterium glutamicum phosphopantetheinyl transferase. Prevention of reduction of vanillin to vanillyl alcohol is achieved by knockout of the host alcohol dehydrogenase ADH6. In Schizosaccharomyces pombe, the biosynthesis is further improved by introduction of an Arabidopsis thaliana family 1 UDPglycosyltransferase, converting vanillin into vanillin beta-D-glucoside, which is not toxic to the yeast cells and thus may be accumulated in larger amounts); Podospora pauciseta [Hansen 2009]

Names used:
- (-)-3-dehydroshikimate dehydratase; Bacillus thuringiensis [Fox 2008]
- 3-dehydroshikimate dehydratase; Gluconobacter oxydans, Gluconacetobacter liquefaciens [Shinagawa 2010]
- AroZ; Klebsiella pneumoniae [Draths 1995]
- AsbF; Bacillus thuringiensis, Bacillus anthracis [Harrington 2017, Peek 2017]
- BT246_21860; Bacillus thuringiensis [Harrington 2017]
- dehydroshikimate dehydratase; Bacillus thuringiensis, Pseudomonas aeruginosa, Pseudomonas putida, Bacillus anthracis [Harrington 2017, Peek 2017]
- DHSase; Bacillus thuringiensis [Harrington 2017]
- DSD; Gluconobacter oxydans, Gluconacetobacter liquefaciens, Pseudomonas aeruginosa, Pseudomonas putida, Bacillus anthracis [Shinagawa 2010, Peek 2017]
- mDSD; Gluconobacter oxydans, Gluconacetobacter liquefaciens [Shinagawa 2010]
- membrane-bound 3-dehydroshikimate dehydratase; Gluconobacter oxydans, Gluconacetobacter liquefaciens [Shinagawa 2010]
- Qa-1; Neurospora crassa [Rutledge 1984]
- QsuB; Corynebacterium glutamicum [Eudes 2015]
- Qui1; Pseudomonas aeruginosa, Pseudomonas putida [Peek 2017]
- quiC1; Pseudomonas aeruginosa, Pseudomonas putida [Peek 2017]
- quiC_1; Pseudomonas putida [Peek 2017]
- QutC; Aspergillus nidulans [Lamb 1992]

References:
[Hansen 2009] Hansen, E.H.; Moeller, B.L.; Kock, G.R.; Bunner, C.M.; Kristensen, C.; Jensen, O.R.; Okkels, F.T.; Olsen, C.E.; Motawia, M.S.; Hansen, J. De novo biosynthesis of vanillin in fission yeast (Schizosaccharomyces pombe) and baker's yeast (Saccharomyces cerevisiae) (2009), Appl. Environ. Microbiol., 75, 2765-2774.
[Lamb 1992] Lamb, H.K.; Van den Hombergh, J.P.T.W.; Newton, G.H.; Moore, J.D.; Roberts, C.F.; Hawkins, A.R. Differential flux through the quinate and shikimate pathways. Implications for the channeling hypothesis (1992), Biochem. J., 284, 181-187.
[Fox 2008] Fox, D.T.; Hotta, K.; Kim, C.Y.; Koppisch, A.T. The missing link in petrobactin biosynthesis: asbF encodes a (-)-3-dehydroshikimate dehydratase (2008), Biochemistry, 47, 12251-12253.
[Rutledge 1984] Rutledge, B. Molecular characterization of the qa-4 gene of Neurospora crassa (1984), Gene, 32, 275-287.
[Draths 1995] Draths, K.; Frost, J. Environmentally compatible synthesis of catechol from D-glucose (1995), J. Am. Chem. Soc., 117, 2395-2400.
[Stroeman 1978] Stroeman, P.; Reinert, W.R.; Giles, N.H. Purification and characterization of 3-dehydroshikimate dehydratase, an enzyme in the inducible quinic acid catabolic pathway of Neurospora crassa (1978), J. Biol. Chem., 253, 4593-4598.
[Tateoka 1995] Tateoka, T.; Yasuda, I. 3-Dehydroshikimate dehydratase in mung bean cultured cells (1995), Plant Cell Rep., 15, 212-217.
[Shinagawa 2010] Shinagawa, E.; Adachi, O.; Ano, Y.; Yakushi, T.; Matsushita, K. Purification and characterization of membrane-bound 3-dehydroshikimate dehydratase from Gluconobacter oxydans IFO 3244, a new enzyme catalyzing extracellular protocatechuate formation (2010), Biosci. Biotechnol. Biochem., 74, 1084-1088.
[Harrington 2017] Harrington, L.B.; Jha, R.K.; Kern, T.L.; Schmidt, E.N.; Canales, G.M.; Finney, K.B.; Koppisch, A.T.; Strauss, C.E.; Fox, D.T. Rapid thermostabilization of Bacillus thuringiensis serovar Konkukian 97-27 dehydroshikimate dehydratase through a structure-based enzyme design and whole cell activity assay (2017), ACS Synth. Biol., 6, 120-129 .
[Peek 2017] Peek, J.; Roman, J.; Moran, G.R.; Christendat, D. Structurally diverse dehydroshikimate dehydratase variants participate in microbial quinate catabolism (2017), Mol. Microbiol., 103, 39-54 .
[Eudes 2015] Eudes, A.; Sathitsuksanoh, N.; Baidoo, E.E.; George, A.; Liang, Y.; Yang, F.; Singh, S.; Keasling, J.D.; Simmons, B.A.; Loque, D. Expression of a bacterial 3-dehydroshikimate dehydratase reduces lignin content and improves biomass saccharification efficiency (2015), Plant Biotechnol. J., 13, 1241-1250 .